Possible Homo sapiens genes, matched automatically to the figure's text: GBP1P1, AKT1, AKT2, AKT3, PIK3CA, PIK3CB, PIK3CD, PIK3CG, PIK3R3, PIK3R4, PIK3R5, PIK3R6, PIK3R1, PIK3R2, ACTA1, ACTA2, ACTB, ACTC1, ACTG1, ACTG2

Caption: Proposed model for the role of Tau in regulating multicellular spheroid organization, growth, and migration via the PI3K-AKT signaling pathway in glioblastoma. Upper left panel: principle of cell evasion and cell junction in spheroid: in the zone (1), the N-cadherin junctions maintain cell-cell adhesion necessary for the wholeness of spheroid; in the zone (2), cells closed to the support leave spheroid to migrate individually (in red). Upper right panel: in the context of PTEN-null mutated cells, Tau could contribute by microtubule-dependent function to (1) stabilize the N-cadherin/β-catenin complexes in clusters to reinforce cell–cell adherens and to (2) promote the actin assembly required for cell contraction; Tau promotes indirectly activations cascade of the RTK/PI3K-AKT signaling pathway (3), resulting in survival and proliferation of cells (4); also, active AKT may control the microtubule assembly by increasing Tau phosphorylation (5). Lower left panel: following the adhesion of cells to the support, the release of adherens junctions further promotes cell detachment from spheroid (1); this results in reduced assembly of actin and weak contraction of the cell (2), then low activation of the RTK/PI3K/AKT pathway (3); active AKT is regulating genes involved in cell migration (4), as well as Tau-promoted assembly of microtubules contributes to cell spreading. β-cat: β-catenin; α-cat: α-catenin; PIP2: phosphatidyl-inositol 4,5; PIP3: phosphatidylinositol-3,4,5-trisphosphate.
Paper: Tau Protein as Therapeutic Target for Cancer? Focus on Glioblastoma. Rayane Hedna, et al. Cancers (Basel). 2022 Nov;14(21):5386. PMC9653627, F3
Pathway figure: Tau Protein as Therapeutic Target for Cancer? Focus on Glioblastoma
